cumene hydroperoxide
Bos taurus, Comparative Toxicogenomics Database, MeSH C007164

Interactions in context:
- GSTM1 protein affects the metabolism of cumene hydroperoxide (PMID 10973735)
